GasSoly2017_0 (Physiome JSim model)

MODEL NUMBER: 0397 MODEL NAME: GasSoly2017 SHORT DESCRIPTION: Equations and Data for O2 and CO2 solubility in water, normal saline, human & Ox plasma. This model uses individual fit data to express the O2 and CO2 solubility in various biological solutions. Please refer to the Notes tab for further details on the model and files. From publication: Christmas KM and Bassingthwaighte JB. Equations for O2 and CO2 solubilities in saline and plasma: Combining temperature and density dependences. J Appl Physiol 122: 1313-1320, 2017.
DETAILED DESCRIPTION: Calculates the oxygen and carbon dioxide solubility across a physiolgical range of temperatures through various media (water, 155 mM normal saline, human & Ox plasma.
O2 = AO2 *exp(-O2k1 *t) + BO2 *exp(-O2k2 *t). CO2= ACO2*exp(-CO2k1*t) + BCO2*exp(-CO2k2*t).
SHORTCOMINGS/GENERAL COMMENTS: - The temperature domain is in units of Kelvin, but specifically all this data works with the units of Celcius and mL of gas/ mL of solution / atm.
KEY WORDS: Oxygen, CO2, solubility, plasma, saline, Publication, Data, Cardiac grid, MPC
REFERENCES: Christmas KM and Bassingthwaighte JB. Equations for O2 and CO2 solubilities in saline and plasma: Combining temperature and density dependences. J Appl Physiol 122: 1313-1320, 2017.
The data for gas solubility in water, plasma, and saline was found in the following book. Specific locations for each dataset can be found below:
Katz DD, Altman PL, National Research C, and Federation of American Societies for Experimental B. Respiration and circulation, compiled and edited by Philip L. Altman and Dorothy S. Dittmer. Prepared under the auspices of the Committee on Biological Handbooks. Bethesda, Md.: Federation of American Societies for Experimental Biology, 1971, p. 16-18.
Specifically pulled from: (Oxygen and carbon dioxide solubility in water) Hodgman, C. D., et al., ed. 1952. Handbook of Chemistry and Physics. Ed. 34. Chemical Rubber, Cleveland. P. 1532.
Benson BB, Krause D, and Peterson MA. J. Sol. Chem. 8(9): 655-690, 1979.
(Oxygen solubility in 155 normal saline) Sendroy, J., Jr., et al. 1934. J. Biol. Chem. 105:597.
(Carbon dioxide solubility for 155 normal saline) Van Slyke, D. D., et al. 1928 J. Biol. Chem. 78:765.
(Oxygen solubility in Human plasma) Christoforides, C., and J. Hedley-Whyte. 1969 J. Appl. Physiol. 26(1):56.
(Carbon dioxide solubility in Ox plasma) Barels, H., and R. Wrbitzky. 1960. Fluegers Arch. Gesamte Physiol. Menschen Tiere 271:162.
REVISION HISTORY: Original Author : KMC Date: 12/21/16
Academic use is unrestricted. Software may be copied so long as this copyright notice is included.
When citing JSim please use this reference: Butterworth E, Jardine BE, Raymond GM, Neal ML, Bassingthwaighte JB. JSim, an open-source modeling system for data analysis [v3; ref status: indexed, http://f1000r.es/3n0] F1000Research 2014, 2:288 (doi: 10.12688/f1000research.2-288.v3)


Rules and equations
- alphaO2P = AO2P * exp(O2k1P * time * (-1)) + BO2P * exp(O2k2P * time * (-1))
- alphaCO2P = ACO2P * exp(CO2k1P * time * (-1)) + BCO2P * exp(CO2k2P * time * (-1))
- AMolO2P = alphaO2P / (MolV / 273.16 * (273.16 + time * 1 / 1)) * 1 / 760 * 1000
- AMolCO2P = alphaCO2P / (MolV / 273.16 * (273.16 + time * 1 / 1)) * 1 / 760 * 1000
- alphaO2W = AO2W * exp(O2k1W * time * (-1)) + BO2W * exp(O2k2W * time * (-1))
- alphaCO2W = ACO2W * exp(CO2k1W * time * (-1)) + BCO2W * exp(CO2k2W * time * (-1))
- AMolO2W = alphaO2W / (MolV / 273.16 * (273.16 + time * 1 / 1)) * 1 / 760 * 1000
- AMolCO2W = alphaCO2W / (MolV / 273.16 * (273.16 + time * 1 / 1)) * 1 / 760 * 1000
- alphaO2S = AO2S * exp(O2k1S * time * (-1)) + BO2S * exp(O2k2S * time * (-1))
- alphaCO2S = ACO2S * exp(CO2k1S * time * (-1)) + BCO2S * exp(CO2k2S * time * (-1))
- AMolO2S = alphaO2S / (MolV / 273.16 * (273.16 + time * 1 / 1)) * 1 / 760 * 1000
- AMolCO2S = alphaCO2S / (MolV / 273.16 * (273.16 + time * 1 / 1)) * 1 / 760 * 1000

Parameters
BCO2W = 0.7046 1/atm; BCO2S = 0.2565 1/atm; BCO2P = 0.6539 1/atm; CO2k1W = 0.056 1/celsius; CO2k1S = 0.0425 1/celsius; CO2k1P = 0.0625 1/celsius; O2k2W = 0 1/celsius; AO2W = 0.0324 1/atm; O2k2S = 0 1/celsius; ACO2W = 1.008 1/atm; AO2S = 0.0321 1/atm; O2k2P = 0 1/celsius
ACO2S = 1.407 1/atm; AO2P = 0.0276 1/atm; ACO2P = 0.9454 1/atm; MolV = 22.414 L/mol; O2k1W = 0.0405 1/celsius; O2k1S = 0.0411 1/celsius; O2k1P = 0.0361 1/celsius; BO2W = 0.0166 1/atm; BO2S = 0.0157 1/atm; BO2P = 0.0143 1/atm; CO2k2W = 0.0128 1/celsius; CO2k2S = 0 1/celsius
CO2k2P = 0.012 1/celsius